1-deoxy-D-xylulose 5-phosphate biosynthesis in Myxococcus xanthus (strain DK1622)

Class: Metabolic intermediate biosynthesis

Sub-pathway: 1-deoxy-D-xylulose 5-phosphate from D-glyceraldehyde 3-phosphate and pyruvate
Step 1 of 1: 1-deoxy-D-xylulose-5-phosphate synthase, gene dxs (MXAN_4643), UniProt Q1D3G4, EC 2.2.1.7
  D-glyceraldehyde 3-phosphate + pyruvate + H(+) = 1-deoxy-D-xylulose 5-phosphate + CO2 [RHEA:12605]
  Cofactors: Mg(2+), thiamine diphosphate
  Evidence for the pathway: by sequence model
